Caption: The metabolic pathway of aromatic and aliphatic hydrocarbon biodegradation present in crude oil
Paper: Crude oil pollution and biodegradation at the Persian Gulf: A comprehensive and review study. Mehdi Hassanshahian, et al. J Environ Health Sci Eng. 2020 Dec;18(2):1415-1435. PMC7721969, F5
Pathway figure: Crude oil pollution and biodegradation at the Persian Gulf: A comprehensive and review study
